long-chain-alcohol oxidase
KEGG ortholog K17756
Symbol: FAO3
EC: 1.1.3.20

[Functional classification]
- KEGG Orthology (KO) > Not Included in Pathway or Brite > Unclassified: metabolism > Enzymes with EC numbers
- Enzymes > 1. Oxidoreductases > 1.1  Acting on the CH-OH group of donors > 1.1.3  With oxygen as acceptor > 1.1.3.20  long-chain-alcohol oxidase

[Genes in model organisms]
- Arabidopsis thaliana (thale cress): AT1G03990, FAO3, AT4G19380, AT4G28570
- Oryza sativa japonica (Japanese rice): 107276167, 4330017, 9266405

[Cross-references]
- GO: 0046577

[References]
- Cheng Q et al. Functional identification of AtFao3, a membrane bound long chain alcohol oxidase in Arabidopsis thaliana. FEBS Lett 574:62-8 (2004) doi:10.1016/j.febslet.2004.07.086
- Zhao S et al. Cloning and characterization of long-chain fatty alcohol oxidase LjFAO1 in lotus japonicus. Biotechnol Prog 24:773-9 (2008) doi:10.1021/bp0703533
